Organism: Bos taurus
Type: enzyme
EC: 1.3.8.7
General function: Lipid transport and metabolism
Specific function: Acyl-CoA dehydrogenase specific for acyl chain lengths of 4 to 16 that catalyzes the initial step of fatty acid beta-oxidation. Utilizes the electron transfer flavoprotein (ETF) as an electron acceptor to transfer electrons to the main mitochondrial respiratory chain via ETF-ubiquinone oxidoreductase (ETF dehydrogenase).

## Reactions
Acrylyl-CoA + electron-transfer flavoprotein <=> Propionyl-CoA + Reduced electron-transfer flavoprotein

## Associated metabolites
FAD

## Pathways
Lipid metabolism; Mitochondrial fatty acid beta-oxidation

Protein: Medium-chain specific acyl-CoA dehydrogenase, mitochondrial (gene ACADM, UniProt Q3SZB4, BMDBP00871)